# SAM regulon

Organism: Bacillus amyloliquefaciens FZB42
Source: RegPrecise 3
Regulator type: RNA regulatory element
Size: 25 genes in 10 operons
Method: comparative genomics reconstruction; positions are relative to the first gene's start codon

Regulated operons:
- mtnW-mtnX-mtnB-mtnD. Element: TCTTATCAAGAGCAG... at -153 (score 82.3). Genes: mtnW (RBAM_013370): 2,3-diketo-5-methylthiopentyl-1-phosphate enolase; mtnX (RBAM_013380): 2-hydroxy-3-keto-5-methylthiopentenyl-1-phosphate phosphatase; mtnB (RBAM_013390): Methylthioribulose-1-phosphate dehydratase (EC 4.2.1.109); mtnD (RBAM_013400): 1,2-dihydroxy-3-keto-5-methylthiopentene dioxygenase (EC 1.13.11.54).
- mtnK-mtnA. Element: TCTCTTATCGAGAGT... at -265 (score 69.2). Genes: mtnK (RBAM_013340): 5-methylthioribose kinase (EC 2.7.1.100); mtnA (RBAM_013330): Methylthioribose-1-phosphate isomerase (EC 5.3.1.23).
- metK. Element: ACTCTTATCCCGAGC... at -310 (score 73). Genes: metK (RBAM_027570): S-adenosylmethionine synthetase (EC 2.5.1.6).
- metI-metC. Element: TCTTATCACGAGAGG... at -194 (score 89.9). Genes: metI (RBAM_011930): Cystathionine gamma-synthase (EC 2.5.1.48); metC (RBAM_011940): Cystathionine beta-lyase (EC 4.4.1.8).
- metF. Element: GTTCTTATCAAGAGA... at -212 (score 92.7). Genes: metF (RBAM_011020): 5,10-methylenetetrahydrofolate reductase (EC 1.5.1.20) / Homolog of homocysteine-binding domain.
- metN-metP-metQ. Element: TCTCTTATCAAGAGA... at -213 (score 94.3). Genes: metN (RBAM_029830): Methionine ABC transporter ATP-binding protein; metP (RBAM_029820): Methionine ABC transporter permease protein; metQ (RBAM_029810): Methionine ABC transporter substrate-binding protein.
- metE. Element: TCTCTTATCGAGAGT... at -239 (score 68.3). Genes: metE (RBAM_013040): 5-methyltetrahydropteroyltriglutamate--homocysteine methyltransferase (EC 2.1.1.14).
- metE2. Element: CCTTATCAAGAGAGG... at -164 (score 78.2). Genes: metE2 (RBAM_036120): Putative methionine synthase II (cobalamin-independent).
- cysH-cysP-sat-cysC-cysG-sirB-sirC. Element: GCTTATCAAGAGCGG... at -230 (score 74.1). Genes: cysH (RBAM_015400): Phosphoadenylyl-sulfate reductase [thioredoxin] (EC 1.8.4.8) / Adenylyl-sulfate reductase [thioredoxin] (EC 1.8.4.10); cysP (RBAM_015410): Sulfate permease, Pit-type; sat (RBAM_015420): Sulfate adenylyltransferase, dissimilatory-type (EC 2.7.7.4); cysC (RBAM_015430): Adenylylsulfate kinase (EC 2.7.1.25); cysG (RBAM_015440): Uroporphyrinogen-III methyltransferase (EC 2.1.1.107); sirB (RBAM_015450): Sirohydrochlorin ferrochelatase (EC 4.99.1.4); sirC (RBAM_015460): Siroheme synthase / Precorrin-2 oxidase (EC 1.3.1.76).
- yoaD-yoaC-yoaB. Element: TTTTCTATCCAGAGA... at -215 (score 84.3). Genes: yoaD (RBAM_018760): Hydroxypyruvate reductase (EC 1.1.1.81); yoaC (RBAM_018750): Sugar kinase similar to xylulokinase, FGGY family; yoaB (RBAM_018740): Predicted sulfate transporter.

Biological process: Methionine biosynthesis
Effector: S-adenosylmethionine
Regulator family: RF00162
Regulog: SAM - Bacillales
